MIR32: innate immunity interactions
Curated in InnateDB. Organism: Homo sapiens.

- EGR1 interacts with MIR32 (physical association; MIR32 dna). chromatin immunoprecipitation assay, lymphocyte, chronic myeloid leukemia cell line, PMID 20811575